A KEGG ortholog group

## Pathways
Base excision repair (map03410)
Primary immunodeficiency (map05340)

## Diseases
Immunodeficiency with hyper-IgM (H00086)

## Functional classification
KEGG Orthology (KO) > Brite Hierarchies > Protein families: genetic information processing > DNA repair and recombination proteins
Enzymes > 3. Hydrolases > 3.2  Glycosylases > 3.2.2  Hydrolysing N-glycosyl compounds > 3.2.2.27  this ortholog
DNA repair and recombination proteins > Eukaryotic type > SSBR (single strand breaks repair) > BER (base exicision repair) > DNA glycosylases
DNA repair and recombination proteins > Prokaryotic type > SSBR (single strand breaks repair) > BER (base exicision repair) > DNA glycosylases

The ortholog described above: uracil-DNA glycosylase
KEGG ortholog K03648
Symbol: UNG, UDG
EC: 3.2.2.27

## Genes in model organisms
Homo sapiens (human): UNG
Mus musculus (house mouse): Ung
Caenorhabditis elegans (nematode): ung-1
Saccharomyces cerevisiae (budding yeast): UNG1
Arabidopsis thaliana (thale cress): UNG
Escherichia coli K-12 MG1655: ung
Bacillus subtilis subsp. subtilis 168: ung
Rattus norvegicus (rat): Ung
Danio rerio (zebrafish): unga, ungb
Schizosaccharomyces pombe (fission yeast): ung1
Oryza sativa japonica (Japanese rice): 4337373
Mycobacterium tuberculosis H37Rv: ung
Pseudomonas aeruginosa PAO1: ung

## Cross-references
COG: COG0692
GO: 0004844

## References
Olsen LC et al. Molecular cloning of human uracil-DNA glycosylase, a highly conserved DNA repair enzyme. EMBO J 8:3121-5 (1989) PMID:2555154
Chatterjee A and Singh KK. Uracil-DNA glycosylase-deficient yeast exhibit a mitochondrial mutator phenotype. Nucleic Acids Res 29:4935-40 (2001) doi:10.1093/nar/29.24.4935
Lee MS et al. Characterization of heat-labile uracil-DNA glycosylase from Psychrobacter sp. HJ147 and its application to the polymerase chain reaction. Biotechnol Appl Biochem 52:167-75 (2009) doi:10.1042/BA20080028
